ILV2, acetolactate synthase catalytic subunit (Saccharomyces cerevisiae S288c)

Lipid-related gene in the LIPID MAPS Proteome Database (LMP007504). Gene ID 855135. UniProt P07342.

Synonyms: SMR1; THI1
EC Number: 2.2.1.6
Catalytic Activity: 2 pyruvate = 2-acetolactate + CO(2).
Cofactor: Name=Mg(2+); Xref=ChEBI:CHEBI:18420; Evidence= ; Note=Binds 1 Mg(2+) ion per subunit. ;
Cofactor: Name=Mg(2+); Xref=ChEBI:CHEBI:18420; Evidence={ECO:0000250}; Note=Binds 1 Mg(2+) ion per subunit. {ECO:0000250};
Cofactor: Name=thiamine diphosphate; Xref=ChEBI:CHEBI:58937; Evidence={ECO:0000250}; Note=Binds 1 thiamine pyrophosphate per subunit. {ECO:0000250};
Cofactor: Name=thiamine diphosphate; Xref=ChEBI:CHEBI:58937; Evidence= ; Note=Binds 1 thiamine pyrophosphate per subunit. ;
Enzyme Regulation: The regulatory subunit ILV6 stimulates enzymatic activity seven- to tenfold and confers sensitivity to inhibition by valine and activation by ATP
Enzyme Regulation: The regulatory subunit ILV6 stimulates enzymatic activity seven- to tenfold and confers sensitivity to inhibition by valine and activation by ATP. {ECO:0000269 PubMed:10213630}.
Pathway: Amino-acid biosynthesis; L-isoleucine biosynthesis; L- isoleucine from 2-oxobutanoate: step 1/4.
Pathway: Amino-acid biosynthesis; L-valine biosynthesis; L-valine from pyruvate: step 1/4.
Similarity: Belongs to the TPP enzyme family
Similarity: Belongs to the TPP enzyme family. {ECO:0000305}.
Subcellular Location: Mitochondrion.
Subunit: Homodimer. The acetolactate synthase complex contains the catalytic regulatory subunit ILV2 and the regulatory small subunit ILV6
Subunit: Homodimer. The acetolactate synthase complex contains the catalytic regulatory subunit ILV2 and the regulatory small subunit ILV6. {ECO:0000269 PubMed:12496246}.
KEGG pathways: 2-Oxocarboxylic acid metabolism; Biosynthesis of amino acids; Biosynthesis of secondary metabolites; Butanoate metabolism; C5-Branched dibasic acid metabolism; Isoleucine biosynthesis, threonine => 2-oxobutanoate => isoleucine; Metabolic pathways; Pantothenate and CoA biosynthesis; Valine, leucine and isoleucine biosynthesis; Valine/isoleucine biosynthesis, pyruvate => valine / 2-oxobutanoate => isoleucine
BioCyc pathways: acetoin biosynthesis I; isoleucine biosynthesis; superpathway of acetoin and butanediol biosynthesis; superpathway of leucine, valine, and isoleucine biosynthesis; valine biosynthesis
GO function: acetolactate synthase activity (IDA); flavin adenine dinucleotide binding (IDA); magnesium ion binding (IEA); thiamine pyrophosphate binding (IEA)
GO process: branched-chain amino acid biosynthetic process (IDA); isoleucine biosynthetic process (IEA); valine biosynthetic process (IEA)
GO component: acetolactate synthase complex (IDA); mitochondrion (IEA)
Domains: Acetolactate_synth_lsu; DHS-like NAD/FAD-binding domain; TPP-binding enzyme, conserved site; Thiamin diphosphate-binding fold; Thiamine pyrophosphate enzyme, C-terminal TPP-binding; Thiamine pyrophosphate enzyme, N-terminal TPP-binding domain; Thiamine pyrophosphate enzyme, central domain